# 2-phospho-D-glycerate hydro-lyase (phosphoenolpyruvate-forming)
KEGG reaction R00658

[Equation]
2-Phospho-D-glycerate <=> Phosphoenolpyruvate + H2O

[Compounds]
H2O (C00001, H2O)
Phosphoenolpyruvate (C00074, C3H5O6P)
2-Phospho-D-glycerate (C00631, C3H7O7P)

[Substrate-product pairs]
Phosphoenolpyruvate / 2-Phospho-D-glycerate (RC00349)

[Pathways]
Glycolysis / Gluconeogenesis (map00010)
Methane metabolism (map00680)
Metabolic pathways (map01100)
Biosynthesis of secondary metabolites (map01110)
Microbial metabolism in diverse environments (map01120)
Carbon metabolism (map01200)
Biosynthesis of amino acids (map01230)

[Modules]
Glycolysis (Embden-Meyerhof pathway), glucose => pyruvate (M00001)
Glycolysis, core module involving three-carbon compounds (M00002)
Gluconeogenesis, oxaloacetate => fructose-6P (M00003)
Formaldehyde assimilation, serine pathway (M00346)

[Enzymes]
phosphopyruvate hydratase (EC 4.2.1.11)

[Orthologs]
enolase 1/2/3 (ENO1_2_3, eno, K01689): human ENO1, ENO2, ENO3; budding yeast ENO1, ENO2, ERR3, ERR1, ERR2; Arabidopsis ENO1, ENOC, LOS2; E. coli eno
enolase 4 (ENO4, K27394): human ENO4

[Cross-references]
RHEA: 10167
